Organism: Arabidopsis thaliana
Source: PlantGSEA

Genes (22):
- AACT1 (anthocyanin 5-aromatic acyltransferase 1)
- AT1G06830 (Glutaredoxin family protein)
- AT1G66100 (Plant thionin)
- AT2G03980 (GDSL-like Lipase/Acylhydrolase superfamily protein)
- AT3G05730 (defensin-like protein)
- AT3G16530 (Legume lectin family protein)
- AT4G24340 (Phosphorylase superfamily protein)
- AT4G24350 (Phosphorylase superfamily protein)
- AT5G02940 (ion channel POLLUX-like protein, putative (DUF1012))
- AT5G23820 (MD-2-related lipid recognition domain-containing protein)
- ATCSLA15 (Nucleotide-diphospho-sugar transferases superfamily protein)
- CLH1 (chlorophyllase 1)
- CM3 (chorismate mutase 3)
- CP12-2 (CP12 domain-containing protein 2)
- GPDHp (NAD-dependent glycerol-3-phosphate dehydrogenase family protein)
- JMT (jasmonic acid carboxyl methyltransferase)
- PDF1.2 (plant defensin 1.2)
- PGL5 (6-phosphogluconolactonase 5)
- PMEPCRA (methylesterase PCR A)
- PR4 (pathogenesis-related 4)
- TIFY7 (TIFY domain/Divergent CCT motif family protein)
- UMAMIT30 (nodulin MtN21 /EamA-like transporter family protein)

Gene set: KIDD_GENOTYPE_F.OXYSPORUM-TREATMENT_DIFF
Differentially regulated genes by both the genotype and the F. oxysporum treatment. (Table S3 PubmedID:19671879)
Collection: Literature
